Reaction: (R)-carnitine [side 1] + (2E)-hexadecenoylcarnitine [side 2] = (R)-carnitine [side 2] + (2E)-hexadecenoylcarnitine [side 1]
Mass and charge balanced. Transport between compartments.
Compounds:
- (R)-carnitine (MNXM1105737; chebi:16347), C7H15NO3, charge 0, SMILES C[N+](C)(C)C[C@H](O)CC(=O)[O-]
- (2E)-hexadecenoylcarnitine (MNXM9167; chebi:86031), C23H43NO4, charge 0, SMILES CCCCCCCCCCCCC/C=C/C(=O)OC(CC(=O)[O-])C[N+](C)(C)C

The same reaction in each source database:
- BiGG: L-Carnitine [mitochondrion] + Trans-Hexadec-2-enoyl carnitine [cytosol] = L-Carnitine [cytosol] + Trans-Hexadec-2-enoyl carnitine [mitochondrion]

Names: HMR 2634

Source identifiers: BiGG HMR_2634
MetaNetX MNXR158548
